ISG15
Organism: Homo sapiens
Identifier: P05161
Protein name: Ubiquitin-like protein ISG15

Regulation collected from pathway and interaction resources:
IRF3 (Interferon regulatory factor 3) activates ISG15 [HINT, SPIKE; PMID 15764595, 20357099, 32726803, 12354379]
STAT1 (Signal transducer and activator of transcription 1-alpha/beta) activates ISG15 [InnateDB, SPIKE; PMID 16009940, 17312100]
Signalling regulators without a cited paper, each activates ISG15: IFNB1 [Wang]
IRF3 (Interferon regulatory factor 3) induces transcription of ISG15 [ExTRI, GOA, NTNU.Curated; PMID 12604599, 19367472, 8524823, 9446577]
IRF7 (Interferon regulatory factor 7) induces transcription of ISG15 [ExTRI, GEREDB, NTNU.Curated; PMID 12604599]
REL (Proto-oncogene c-Rel) induces transcription of ISG15 [ExTRI, NTNU.Curated; PMID 18715197]
SIRT6 (NAD-dependent protein deacylase sirtuin-6) represses transcription of ISG15 [GOA; PMID 21847107]
SMARCA4 (SWI/SNF-related matrix-associated actin-dependent regulator of chromatin subfamily A member 4) regulates transcription of ISG15 [PAZAR; PMID 19505939]
STAT1 (Signal transducer and activator of transcription 1-alpha/beta) induces transcription of ISG15 [ARACNe-GTEx, DoRothEA-A, ENCODE-proximal, KEGG, ORegAnno, PAZAR, DoRothEA confidence A; PMID 347694]
Transcription factors without a cited paper, each regulates transcription of ISG15: IRF9 [ARACNe-GTEx, HOCOMOCO, JASPAR, KEGG, DoRothEA confidence B]; STAT2 [ENCODE-proximal, HOCOMOCO, KEGG, ReMap, DoRothEA confidence B]
Small molecules without a cited paper, each acts on ISG15: 60838 [CancerDrugsDB]
Binding partners, no direction known: HERC5 [BioGRID, InnateDB; PMID 24693865, 16009940]; RIGI [InnateDB, KEGG, Wang; PMID 16009940, 24448099]; UBA7 [BioGRID, DIP, HINT, HPRD, HuRI, InnateDB, IntAct, Lit-BM-17, SPIKE; PMID 14976209, 17597759, 18356159, 20975683, 33961781, 34599178, 37553340, 38042859, 16169070, 16009940, 16189514, 25416956, 32296183, 16884686, 22693631]; UBE2L6 [HINT, InnateDB; PMID 37553340, 16009940]; USP18 [BioGRID, HINT, HPRD, HuRI, IntAct, SPIKE; PMID 34663977, 25307056, 35962463, 16189514, 25416956, 31515488, 32296183]

Intercellular roles and location: ecm, extracellular, intracellular, secreted